Organism: Lactobacillus delbrueckii subsp. bulgaricus (strain ATCC 11842 / DSM 20081 / BCRC 10696 / JCM 1002 / NBRC 13953 / NCIMB 11778 / NCTC 12712 / WDCM 00102 / Lb 14)

Sub-pathway: L-seryl-tRNA(Sec) from L-serine and tRNA(Sec)
Step 1 of 1: Serine--tRNA ligase, gene serS (Ldb1882), UniProt Q1G8N2, EC 6.1.1.11
  tRNA(Ser) + L-serine + ATP = L-seryl-tRNA(Ser) + AMP + diphosphate + H(+) [RHEA:12292]
  tRNA(Sec) + L-serine + ATP = L-seryl-tRNA(Sec) + AMP + diphosphate + H(+) [RHEA:42580]
  Location: Cytoplasm
  Function: Catalyzes the attachment of serine to tRNA(Ser). Is also able to aminoacylate tRNA(Sec) with serine, to form the misacylated tRNA L-seryl-tRNA(Sec), which will be further converted into selenocysteinyl-tRNA(Sec).
  Evidence for the pathway: by sequence model

Pathway: selenocysteinyl-tRNA(Sec) biosynthesis (aminoacyl-trna biosynthesis) in Lactobacillus delbrueckii subsp. bulgaricus (strain ATCC 11842 / DSM 20081 / BCRC 10696 / JCM 1002 / NBRC 13953 / NCIMB 11778 / NCTC 12712 / WDCM 00102 / Lb 14).
